HADH (Homo sapiens): relations recorded in PathBank
These relations were computed from reaction records, so a cited paper may support only one of the underlying steps.

HADH catalyses a step that follows the step catalysed by ALDH1B1 [PMID 12654921, 20195903, 20490924]; ALDH2 [PMID 12654921, 20195903, 20490924]; ALDH4A1; ALDH6A1; MDH2; NMNAT3.
HADH catalyses a step that precedes the step catalysed by ALDH1B1 [PMID 12654921, 20195903, 20490924]; ALDH2 [PMID 12654921, 20195903, 20490924]; ALDH4A1; ALDH6A1; BCKDHA; BCKDHB; DBT; GLUD1; MDH2; NNT; SOD1; SOD2; SOD3.